Representation of the various selenium metabolic pathways leading to selenoprotein synthesis
Selenized Plant Oil Is an Efficient Source of Selenium for Selenoprotein Biosynthesis in Human Cell Lines. Jordan Sonet, et al. Nutrients. 2019 Jul;11(7):1524. PMC6682991, F1

Representation of the various selenium metabolic pathways leading to selenoprotein synthesis. So far, every metabolic pathway towards selenoproteins converges to selenide. The dashed line suggest a putative metabolic pathway for selenium assimilation from selenized lipids.

Automatic matches of the figure's words to Homo sapiens gene names (unchecked): DIO1, DIO2, DIO3, GPX1, GPX2, GPX3, GPX4, GPX6, SELENOF, SELENOH, SELENOI, SELENOK, SELENOM, SELENON, SELENOO, SELENOP, SELENOS, SELENOT, SELENOV, SELENOW, SEPHS2, TXNRD1, TXNRD2, TXNRD3
